Text mining of the figure suggests these Homo sapiens genes: IFNG, APC, CFTR, ATR, ATM, ACE, NPEPPS, IDE, PSMB2, ERAP2, DAP, PSMB10, GANAB, FURIN, BCAP31, PSME2, TAPBPL

Caption: MetaCore pathway analysis of the coexpression gene network of proteasome 20S subunit alpha 3 (PSMA3) in breast cancer patients. We used the MetaCore platform to analyze genes coexpressed with PSMA3 from the associated METABRIC and TCGA datasets, and downstream pathway analyses revealed that “Immune response_Antigen presentation by MHC class I, classical pathway” participates in breast cancer development.
Paper: Prognostic and Genomic Analysis of Proteasome 20S Subunit Alpha (PSMA) Family Members in Breast Cancer. Chung-Chieh Chiao, et al. Diagnostics (Basel). 2021 Dec;11(12):2220. PMC8699889, F7
Pathway figure: Prognostic and Genomic Analysis of Proteasome 20S Subunit Alpha (PSMA) Family Members in Breast Cancer
